Candidate Homo sapiens genes, from OCR of the figure and alias matching: JAK2, STAT3, MTOR, PTEN, FOXO1, HES1, BCL2, BAX, NOTCH1, SIRT1, BNIP3

Caption: Schematic representation of BBR in cardiac myocytes. BBR upregulated expression of NICD and Hes1 by activating Notch1, which is distributed on the cell membrane. PTEN/Akt, the downstream signaling pathway, also participates in this process. Activation of the SIRT1/FOXO signaling pathway might also play a key role in the antiapoptotic action of BBR. BBR activates AMPK and other pathways that inhibited the Akt pathway, further acting on the mTOR factor. In addition, activating JAK2/STAT3 signaling participates in the action of BBR on ER stress. BBR also promotes mitophagy via the HIF-1α/BNIP3 pathway. SIRT1, silent information regulator 1; FOXO, forkhead box O; ER, endoplasmic reticulum stress, JAK, Janus kinase; STAT, signal transducer and activator of transcription; PI3K, phosphoinositide 3-kinase; PIP2, phosphatidylinositol-4,5-bisphosphate; PIP3, phosphatidylinositol 3,4,5-triphosphate; PTEN, phosphatase and tensin homolog; AKT, protein kinase B; eNOS, endothelial nitric oxide synthase; mTOR, mammalian/mechanistic target of rapamycin; AMPK, AMP-activated protein kinase; ATP/AMP, adenosine triphosphate/adenosine monophosphate; Hes1, hairy and enhancer of split 1; NICD, Notch intracellular domain; HIF-1α, hypoxia inducible factor-1α; NIX, BNIP3L.
Paper: Pre-clinical Evidence: Berberine as a Promising Cardioprotective Candidate for Myocardial Ischemia/Reperfusion Injury, a Systematic Review, and Meta-Analysis. Cong Chen, et al. Front Cardiovasc Med. 2021;8:646306. PMC8187562, F13
Pathway figure: Pre-clinical Evidence: Berberine as a Promising Cardioprotective Candidate for Myocardial Ischemia/Reperfusion Injury, a Systematic Review, and Meta-Analysis
